Organism: Bacillus subtilis subsp. subtilis str. 168
Source: Abasy Atlas

Activated targets (4):
- ybbA (BSU01600), hypothetical protein: weak evidence
- feuA (BSU01630), iron-uptake system-binding protein: weak evidence
- feuB (BSU01620), iron-uptake system permease protein FeuB: weak evidence
- feuC (BSU01610), iron-uptake system permease protein FeuC: weak evidence

Regulon: btr regulon
Regulator gene: BSU01640, transcriptional activator (AraC/XylS family) of synthesis and uptake of the siderophore bacillibactin
